Ribosomal RNA large subunit methyltransferase Cfr (gene CFR, UniProt A5HBL2, HMDBP13529); also called 23S rRNA (adenine(2503)-C(8))-methyltransferase, 23S rRNA m8A2503 methyltransferase

Organism: Staphylococcus aureus
EC: 2.1.1.224
Specific function: Specifically methylates position 8 of adenine 2503 in 23S rRNA. Confers resistance to some classes of antibiotics, such as chloramphenicol, florfenicol, clindamycin and linezolid.
Domains: Radical_SAM (PF04055)

Associated metabolites:
Florfenicol

Gene Ontology:
Biological process: rRNA base methylation; response to antibiotic
Cellular component: cytoplasm
Molecular function: 4 iron, 4 sulfur cluster binding; rRNA binding; rRNA (adenine) methyltransferase activity; metal ion binding

References:
PMID 16569824, PMID 17555436, PMID 18391032, PMID 16091044, PMID 21916495, PMID 21415317